Arthritis, Adjuvant-Induced
Organism: Homo sapiens
Source: DisGeNet, disease

Members (39):
ABCB1, ACSL1, ACSL4, ACSL5, ADIPOQ, AHR, ALB, CALCA, CAT, CD69, COL2A1, CP, CRP, DNMT1, EGFR, GSK3B, IFNG, IL10, IL13, IL17A, IL1B, IL1RL1, IL33, IL4, IL6, LEP, MMP3, MPO, PTGER4, RAG2, SAA1, SFRP4, STAT1, STAT3, TAC1, TNF, TNFRSF11B, TXNDC5, VEGFA